Organism: Arabidopsis thaliana
Source: AraCyc PMN 17

Reaction steps:
1. oxaloacetate + L-glutamate <=> L-aspartate + 2-oxoglutarate (EC 2.6.1.1)
   enzyme: Bifunctional aspartate aminotransferase and glutamate/aspartate-prephenate aminotransferase, encoded by AT2G22250; located in plastid
   enzyme: L-tryptophan--pyruvate aminotransferase 1, encoded by TAA1 (AT1G70560); evidence: PMID 18394996, 18394997. Note: The TAA1 protein is involved in the formation of indole-3-pyruvate, a precursor to indole-3-acetate (IAA), a biologically important auxin that acts as a phytohormone in many plant species [PMID 18394996, 18394997, 15749753]. In vitro assays reveal that this pyridoxal 5'-phosphate (PLP)-dependent aminotransferase can act on a number of different L-amino acids, including L-phenylalaine, L-tyrosine, L-leucine, L-alanine, L-methionine, and L-glutamine using either pyruvate or 2-oxoglutarate as a cosubstrate [PMID 18394996]. However, enzymatic assays, in silico docking experiments, and mutant phenotypic analyses all suggest that L-tryptophan is the in vivo substrate for this enzyme [PMID 18394996, 18394997]. TAA1 has a Km of 0.29 mM and a Vmax of 12.9 μM/min when tested with L-tryptophan and pyruvate [PMID 18394996]. It is unclear whether pyruvate or 2-oxoglutarate is the more biologically relevant cosubstrate for this enzyme. The gene encoding this protein was identified in screens for shade avoidance mutants [PMID 18394996] and mutants with a weak ethylene insensitivity [PMID 18394997] suggesting that the auxin synthesized through a TAA1-mediated pathway is particularly important for the responses to specific environmental and hormonal stimuli. In addition, normal developmental processes, such as embryogenesis, that require proper auxin levels, are disrupted when TAA1 and one or more of its closely related family members (i.e. TAR1 and TAR2) are knocked-out in Arabidopsis plants [PMID 18394997]. This enzyme activity appears to be widely distributed in the plant kingdom, based on the ability of enzymatic extracts from 30 different species distributed among 16 families, to catalyze the formation of IPA in a transaminase reaction. Three species of algae also have this activity.
   enzyme: aspartate transaminase, encoded by ASP2 (AT5G19550); located in cytosol; evidence: PMID 12068109. Note: Two genes, ASP2 and ASP4, encode cytosolic aspartate aminotransferase (AAT). ASP2 encodes the major cytosolic isoform. ASP2 mutants have less than 6% cytosolic AAT activity. One of the ASP2 mutants, aat2-2, shows a reduction of aspartate level in light-grown plants, and a reduction of aspartate-derived asparagine level in dark-grown plants. It supports the model that ASP2 is responsible for synthesizing the bulk of aspartate in the light, which supplies the precursor for asparagine synthesis in the dark. In addition, the aat2-2 mutant has a dramatic decrease in aspartate and asparagine levels in siliques, indicating it is also responsible for aspartate and asparagine synthesis for seed storage.
   enzyme: aspartate transaminase, encoded by ASP5 (AT4G31990); located in plastid
   enzyme: aspartate transaminase, encoded by AT1G62800, AT5G11520
   enzyme: aspartate transaminase, encoded by ACS12 (AT5G51690); evidence: PMID 12968022. Note: When recombinantly expressed in E. coli, this enzyme was shown not to have ACS activity [PMID 12968022].
   enzyme: aspartate transaminase, encoded by ASP1 (AT2G30970); located in mitochondrion
   enzyme: aspartate transaminase, encoded by ACS10 (AT1G62960); evidence: PMID 12968022
2. L-aspartate + ATP => L-aspartyl-4-phosphate + ADP (EC 2.7.2.4)
   enzyme: aspartate kinase, encoded by AK-HSDH1 (AT1G31230); activated by L-valine, L-alanine, L-serine, L-isoleucine, L-cysteine; inhibited by L-leucine; evidence: PMID 16216875. Note: The Arabidopsis gene AK-HSDH1 was overexpressed in E. coli, purified to homogeneity, and characterized [PMID 16216875]. The enzyme was shown to be bifunctional and to have both aspartate kinase and homoserine dehydrogenase activities [PMID 16216875].
   enzyme: aspartate kinase, encoded by AT5G13280, AT5G14060
   enzyme: aspartate kinase, encoded by AK-HSDH2 (AT4G19710); activated by L-leucine, L-isoleucine, L-valine, L-cysteine, L-alanine, L-serine; evidence: PMID 16216875. Note: The Arabidopsis gene AK-HSDH2 was overexpressed in E. coli, purified to homogeneity, and characterized [PMID 16216875]. The enzyme was shown to be bifunctional and to have both aspartate kinase and homoserine dehydrogenase activities [PMID 16216875].
   enzyme: aspartate kinase, encoded by AT3G02020; evidence: PMID 12602885. Note: Aspartate kinase (AK) is a key enzyme in the biosynthsis of aspartate family amino acids such as lysine, threonine, isoleucine, and methionine. In plants, two types of AK are known: one is sensitive to feedback inhibition by threonine and carries both AK and homoserine dehydrogenase (HSD) activities catalyzing the first and third step of threonine biosynthesis. The other one is monofunctional, sensitive to lysine and synergistically S-adenosylmethionine, and has only AK activity. In Arabidopsis, there are two bifunctional AK/HSD genes and three reported monofunctional AK genes.
3. L-aspartyl-4-phosphate + NADPH + H+ <=> L-aspartate 4-semialdehyde + phosphate + NADP+ (EC 1.2.1.11)
   enzyme: aspartate semialdehyde dehydrogenase, encoded by AT1G14810.1
4. L-aspartate 4-semialdehyde + NAD(P)H + H+ => L-homoserine + NAD(P)+ (EC 1.1.1.3)
   enzyme: homoserine dehydrogenase, encoded by AK-HSDH1 (AT1G31230); inhibited by L-cysteine; evidence: PMID 16216875. Note: The Arabidopsis gene AK-HSDH1 was overexpressed in E. coli, purified to homogeneity, and characterized [PMID 16216875]. The enzyme was shown to be bifunctional and to have both aspartate kinase and homoserine dehydrogenase activities [PMID 16216875].
   enzyme: homoserine dehydrogenase, encoded by AK-HSDH2 (AT4G19710); inhibited by L-cysteine; evidence: PMID 16216875. Note: The Arabidopsis gene AK-HSDH2 was overexpressed in E. coli, purified to homogeneity, and characterized [PMID 16216875]. The enzyme was shown to be bifunctional and to have both aspartate kinase and homoserine dehydrogenase activities [PMID 16216875].
   enzyme: putative homoserine dehydrogenase, encoded by AT5G21060; located in cytosol. Note: The annotations of this enzyme to the homoserine dehydrogenase reaction 1.1.1.3 and aspartate kinase reaction 2.7.2.4 were removed based on a low level of sequence similarity.
5. L-homoserine + ATP => H+ + O-phospho-L-homoserine + ADP (EC 2.7.1.39)
   enzyme: homoserine kinase, encoded by HSK (AT2G17265); located in chloroplast; evidence: PMID 10562426. Note: The Arabidopsis homoserine kinase is most likely located in the chloroplast given that the protein has a plastid transit peptide. The protein is encoded by a single gene in the Arabidopsis genome.
   enzyme: homoserine kinase, encoded by AT4G35295
6. O-phospho-L-homoserine + H2O => phosphate + L-threonine (EC 4.2.3.1)
   enzyme: threonine synthase, encoded by AT1G72810
   enzyme: threonine synthase, encoded by MTO2 (AT4G29840); evidence: PMID 16319072, 9748328
7. L-threonine => (Z)-2-aminobutenoate + H2O
   no enzyme is linked to this step in the database
8. (Z)-2-aminobutenoate => 2-iminobutanoate (spontaneous)
9. 2-iminobutanoate + H2O => 2-oxobutanoate + ammonium (EC 3.5.99.10; spontaneous)
   follows step 7
10. H+ + pyruvate + 2-oxobutanoate => (S)-2-aceto-2-hydroxybutanoate + CO2 (EC 2.2.1.6)
   enzyme: acetolactate synthase, encoded by AT3G48560; evidence: PMID 7767237, 16594052. Note: Acetolactate synthase is the first common enzyme in the biosynthetic pathways of branched-chain amino acids leucine, isoleucine and valine. It is feedback inhibited by the end products leucine, isoleucine and valine. The enzyme is also the target of three classes of herbicides. Point mutations of the enzyme have been isolated and the plants were shown to be herbicide resistant. The sequence of the enzyme is highly conserved in bacteria, yeast and higher plants. The Arabidopsis protein sequence has a chloroplast transit peptide.
   follows step 7
11. H+ + (S)-2-aceto-2-hydroxybutanoate + NADPH => (R)-2,3-dihydroxy-3-methylpentanoate + NADP+ (EC 1.1.1.86)
   no enzyme is linked to this step in the database
12. (R)-2,3-dihydroxy-3-methylpentanoate => (3S)-3-methyl-2-oxopentanoate + H2O (EC 4.2.1.9)
   enzyme: dihydroxyacid dehydratase, encoded by AT3G23940
13. L-glutamate + (3S)-3-methyl-2-oxopentanoate <=> L-isoleucine + 2-oxoglutarate (EC 2.6.1.42)
   enzyme: branched-chain amino acid aminotransferase, encoded by Atbcat-1 (AT1G10060); located in mitochondrion; evidence: PMID 15821880, 12068099. Note: Atbcat-1 (AT1G10060) encodes a mitochondrial branched-chain amino acid aminotransferase. It can complement the yeast leu/iso-leu/val auxotrophy mutant. The location of the enzyme in mitochondria suggested its role in branched-chain amino acid degradation[PMID 12068099]. In-vitro assay of purified recombinant Atbcat-1 indicated the enzyme is capable degrade all three branched-chain amino acids. It has highest substrate affinity towards isoleucine, followed by leucine then valine[PMID 15821880].
   enzyme: branched-chain-amino-acid transaminase, encoded by Atbact-5 (AT5G65780); located in chloroplast; evidence: PMID 12068099. Note: Atbcat-2 (AT1G10070), Atbcat-3 (AT3G49680) and Atbcat-5 (AT5G65780) each encodes a chloroplast branched-chain amino acid aminotransferase. They can complement the yeast leu/iso-leu/val auxotrophy mutant. The location of the enzymes in chloroplast suggested their roles in branched-chain amino acid biosynthesis.
   enzyme: branched-chain amino acid aminotransferase, encoded by Atbcat-2 (AT1G10070); located in chloroplast; evidence: PMID 12068099. Note: Atbcat-2 (AT1G10070), Atbcat-3 (AT3G49680) and Atbcat-5 (AT5G65780) each encodes a chloroplast branched-chain amino acid aminotransferase. They can complement the yeast leu/iso-leu/val auxotrophy mutant. The location of the enzymes in chloroplast suggested their roles in branched-chain amino acid biosynthesis.
   enzyme: branched-chain amino acid aminotransferase, encoded by Atbcat-3 (AT3G49680); located in chloroplast; evidence: PMID 18162591, 12068099. Note: Atbcat-2 (AT1G10070), Atbcat-3 (AT3G49680) and Atbcat-5 (AT5G65780) each encodes a chloroplast branched-chain amino acid aminotransferase. They can complement the yeast leu/iso-leu/val auxotrophy mutant. The location of the enzymes in chloroplast suggested their roles in branched-chain amino acid biosynthesis.

Genes (29): AAT, TAA1, ASP2, ASP5, ASP4, ACS12, ASP3, ASP1, ACS10, AK-HSDH I, AK-LYS1, CARAB-AK-LYS, AK-HSDH II, AK3, AT1G14810, AT5G21060, HSK, AT4G35295, AT1G72810, MTO2, CSR1, AT3G23940, BCAT-1, ATBCAT-5, BCAT-2, BCAT3, AT5G27410, AT3G05190, OMR1

Pathway name: superpathway of L-isoleucine biosynthesis I

Identifier: PWY-3001
Pathway class: L-isoleucine Biosynthesis
Sub-pathways: L-isoleucine biosynthesis I (from threonine); L-threonine biosynthesis; L-homoserine biosynthesis; L-aspartate biosynthesis
